Pathway figure: Activation of the PERK UPR signaling under physiological and pathological ER stress conditions
Paper: Neurodegeneration: Keeping ATF4 on a Tight Leash. Priyamvada M. Pitale, et al. Front Cell Neurosci. 2017;11:410. PMC5736573, F1

Caption: Activation of the PERK UPR signaling under physiological and pathological ER stress conditions. Abnormally folded proteins within the ER are sensed by GRP78 chaperone that in turn activates PERK pathway program. Under acute ER stress, the PERK kinase activates downstream mediator, phosphorylated eIF2a leading to up-regulation of ATF4. The latest together with CHOP protein activates transcription of ER stress chaperones that can regulate the transition from adaptation and neuronal cell survival via temporal translation inhibition leading to reestablishing of cellular homeostasis. After prolonged pathological ER stress, ATF4 can regulate the transition from adaptation/survival in neuronal cells to a pro-apoptotic phase via provoking aberrant autophagy signaling, translational program, and inflammatory response. Sustained malfunction of these cellular signaling may contribute to neuronal cells death through activation of apoptosis and leads to neurodegeneration seen in Parkinson disease, Alzheimer Disease, Huntington Diseases, Prion Disease and Retinal Degeneration.
